RPS19 (ribosomal protein S19)
Signalling relations curated in SPIKE. Organism: Homo sapiens.

- Member of: 40S ribosomal complex (complex); Ribosomal proteins (family)
- Interacts with: CSH1 (Y2H) [PMID 17145710]; RPS19 [PMID 11226885]; RPS19 [PMID 11226885]; CNBP (Y2H) [PMID 17145710, 17353931]; C5AR1 (IP) [PMID 16189514]; IKBKE (Y2H) [PMID 17145710]; PINX1 (IP) [PMID 17353931]; ACTB (Y2H) [PMID 17145710]; NFKB2 (Y2H) [PMID 14743216, 17145710]; NME2 (Y2H) [PMID 17145710]; MAGEB2 (Y2H) [PMID 17145710, 17353931]; FGF2 [PMID 11716516]; VCL (IP) [PMID 16189514]; EIF1B (Y2H) [PMID 17145710]; VHL (Y2H) [PMID 17145710]